Mechanisms by which phosphodiesterase-4 (PDE4) inhibition modulates airway inflammation, neurogenic responses, and lung vascular permeability
Phosphodiesterase signaling in asthma: mechanistic insights and emerging therapeutic strategies. Abdulelah Alnusayri, et al. Naunyn Schmiedebergs Arch Pharmacol. 2026 Feb 17;399(8). PMC13269498, F5

Mechanisms by which phosphodiesterase-4 (PDE4) inhibition modulates airway inflammation, neurogenic responses, and lung vascular permeability. PDE4 inhibition (e.g., rolipram) increases intracellular cyclic AMP (cAMP) levels, resulting in suppression of inflammatory cells and cytokine production (including TNF-α, IL-4, IL-5, and IL-13) and reduction of eosinophil- and mast cell–driven airway inflammation. Elevated cAMP also decreases neuropeptide release from pulmonary sensory nerves. Importantly, PDE4 inhibition contributes to preservation of endothelial barrier function by enhancing cAMP-dependent activation of cAMP response element-binding protein (CREB), which promotes vascular endothelial (VE)-cadherin expression and stabilizes endothelial junction integrity, thereby reducing lung vascular permeability and vascular leakage. In contrast, inflammatory signaling such as IL-1β can suppress CREB/VE-cadherin signaling and increase vascular leakage. This mechanistic pathway is supported by experimental findings demonstrating that rolipram prevents endotoxemia-induced lung vascular leakage via CREB-mediated regulation of VE-cadherin (Xiong et al. 2020). Abbreviations: cAMP, cyclic adenosine monophosphate; CREB, cAMP response element-binding protein; IL, interleukin; PDE4, phosphodiesterase-4; TNF-α, tumor necrosis factor-alpha; VE-cadherin, vascular endothelial cadherin

Text mining of the figure suggests these Homo sapiens genes: PDE4A, PDE4B, PDE4C, PDE4D, TNF, IL13, IL4, IL5, SPACA9, SPG21, IL1A, IL1B, CREB1, CREB3, CREB5, CREB3L1, CREB3L2, CREB3L3, CREB3L4, CREM, ATF1, ATF2, CDH5
